Relations of Homo sapiens SBNO1 in Comparative Toxicogenomics Database, through Pathway Commons
This database curates links between chemicals and genes. Its gene-to-gene pairs are inferred by rule, often only because both genes are linked to the same chemical, so the cited papers may not show a direct effect.

SBNO1 has its expression controlled by NOG [PMID 27188386].
SBNO1 is affected by Aflatoxin B2 alpha [PMID 30157460]; FR900359 [PMID 37730182]; N(alpha)-methyl-L-tryptophan [PMID 31054353]; Resveratrol [PMID 23557933]; Vincristine [PMID 23649840]; Zinc deficiency [PMID 16870260]; aflatoxin B1 [PMID 27153756]; benzo[a]pyrene diol epoxide I [PMID 26238291]; benzo[e]pyrene [PMID 30157460]; caffeine [PMID 35688186]; calcitriol [PMID 16002434]; cisplatin [PMID 27594783]; copper(II) oxide [PMID 22077320]; copper(II) sulfate [PMID 19549813]; cyclosporin A [PMID 22147139, 25562108]; diethylstilbestrol [PMID 36621641]; dorsomorphin [PMID 27188386]; leflunomide [PMID 28988120]; methapyrilene [PMID 30157460]; methylmercury chloride [PMID 28001369]; sodium arsenite [PMID 21925251]; sunitinib [PMID 31533062]; trichostatin A [PMID 26272509, 27188386]; valproic acid [PMID 23179753, 25979313, 26272509, 27188386]; zinc dichloride [PMID 16870260].